Transcription factor: FOXK2 (forkhead box K2)
Species: Homo sapiens
Database: CollecTRI
Content: signed transcription factor to target gene interactions collected from curated and text-mined resources

Activated targets (1):
- IL2 (interleukin 2): ExTRI, GOA, NTNU curated, TRRUST; PMID 16624804, 9065434

Targets with no sign in the literature, counted as activated by default (1):
- SIN3A (SIN3 transcription regulator family member A): TRRUST; PMID 24748658
